microRNA: hsa-miR-218-5p
Species: Mus musculus
Database: miRTarBase
Content: experimentally tested microRNA to target interactions; genes are those of the organism named

Weak evidence from HITS-CLIP聽, PMID 24038734 (1):
Rab1a
